The metabolic pathways from pyruvate to isobutanol and ethanol in Saccharomyces cerevisiae
Increased isobutanol production in Saccharomyces cerevisiae by overexpression of genes in valine metabolism. Xiao Chen, et al. Biotechnol Biofuels. 2011;4:21-21. PMC3162486, F1

The metabolic pathways from pyruvate to isobutanol and ethanol in Saccharomyces cerevisiae. The enzymes that catalyse the pathway from pyruvate to L-valine in the mitochondria are: acetolactate synthase (Ilv2+Ilv6), acetohydroxyacid reductoisomerase (Ilv5), dihydroxyacid dehydratase (Ilv3), and branched-chain amino-acid aminotransferase (Bat1). Ilv2 is the catalytic subunit of acetolactate synthase, and Ilv6 is the regulatory subunit. The enzymes that catalyse the pathway from L-valine to isobutanol in the cytosol are pyruvate decarboxylases (Pdc6, 5, 1) and alcohol dehydrogenases (ADHs). Pyruvate decarboxylases and alcohol dehydrogenases also catalyse the pathway from pyruvate to ethanol in S. cerevisiae. The broken line indicates the export of 2-ketoisovalerate from mitochondria to cytosol.

Automatic matches of the figure's words to Homo sapiens gene names (unchecked): DDX39B, PRRC2A
